# S-adenosyl-L-methionine:6-demethylsterigmatocystin 6-O-methyltransferase
KEGG reaction R03112

## Equation
S-Adenosyl-L-methionine + 6-Demethylsterigmatocystin <=> S-Adenosyl-L-homocysteine + Sterigmatocystin

## Compounds
* S-Adenosyl-L-methionine (C00019, C15H22N6O5S)
* S-Adenosyl-L-homocysteine (C00021, C14H20N6O5S)
* Sterigmatocystin (C00961, C18H12O6)
* 6-Demethylsterigmatocystin (C03683, C17H10O6)

## Substrate-product pairs
* S-Adenosyl-L-methionine / S-Adenosyl-L-homocysteine (RC00003)
* Sterigmatocystin / 6-Demethylsterigmatocystin (RC00392)

## Pathways
* Aflatoxin biosynthesis (map00254)
* Metabolic pathways (map01100)
* Biosynthesis of secondary metabolites (map01110)

## Modules
* Aflatoxin biosynthesis, malonyl-CoA => aflatoxin B1 (M00937)

## Enzymes
* demethylsterigmatocystin 6-O-methyltransferase (EC 2.1.1.109)

## Orthologs
* demethylsterigmatocystin 6-O-methyltransferase (OMTB, dmtA, K17649)

## Cross-references
* RHEA: 11507
